SRD5A1 (3-oxo-5-alpha-steroid 4-dehydrogenase 1, P18405), Homo sapiens

Lipid metabolism enzyme curated in SwissLipids (SLP:000001636). Curated reactions: 3.

1. 1 H+ + 1 NADPH + 1 androstenedione => 1 NADP+ + 1 5alpha-androstane-3,17-dione (RHEA:50817)
2. progesterone + NADPH + H(+) => 5alpha-pregnane-3,20-dione + NADP(+) (RHEA:21954)
3. testosterone + NADPH + H(+) => 17beta-hydroxy-5alpha-androstan-3-one + NADP(+) (RHEA:50822)